Organism: Homo sapiens

Ligands in cell-cell communication lists:
BOC (Brother of CDO): listed by Cellinker (via LIANA), NicheNet v2
CEACAM21 (Cell adhesion molecule CEACAM21): listed by Cellinker (via LIANA), NicheNet v2
MPZ (Myelin protein P0): listed by Cellinker (via LIANA), NicheNet v2
FGFR4 (Fibroblast growth factor receptor 4): listed by Cellinker (via LIANA)
LY6G6F (Lymphocyte antigen 6 complex locus protein G6f): listed by NicheNet v2
MOG (Myelin-oligodendrocyte glycoprotein): listed by Cellinker (via LIANA)
TNFRSF12A (Tumor necrosis factor receptor superfamily member 12A): listed by Cellinker (via LIANA)

Receptor: LILRA6
Protein name: Leukocyte immunoglobulin-like receptor subfamily A member 6